Curated chemical-gene interactions, Comparative Toxicogenomics Database
Organism: Sparus aurata

The compound results in increased expression of mRNA:
- BAX, HSP70, MT, PRDX1, SOD1 (PMID 26976014)
- CAT, DEFBL1, MT1X, MX (PMID 26409624)

The compound results in decreased expression of mRNA:
- IL1B, NCF4 (PMID 26409624)
- CAPN1 (PMID 26976014)

Interactions in context:
- the compound inhibits the reaction [AQP1A.1 protein results in increased transport of Water] (PMID 19571262)

Effects on cell and tissue processes:
- the compound results in increased positive regulation of apoptotic process, in Leukocytes (PMID 26409624)
- the compound results in increased positive regulation of cell death, in Erythrocytes, Cells, Cultured (PMID 26976014)
- the compound results in increased positive regulation of necrotic cell death, in Leukocytes (PMID 26409624)
- the compound affects positive regulation of phagocytosis, in Leukocytes (PMID 26409624)
- the compound results in increased positive regulation of reactive oxygen species biosynthetic process, in Leukocytes (PMID 26409624)
- the compound results in decreased positive regulation of respiratory burst, in Leukocytes (PMID 26409624)
- the compound results in decreased water transport, in Spermatozoa (PMID 19571262)

Compound: Mercuric Chloride (MeSH D008627)
